N1a-N1b:*-C1b:C8y-C8y
KEGG reaction class RC00121 (atom-type changes at the reaction centre, the different atoms and the matched atoms)

## Substrate-product pairs
ADP / Isopentenyladenosine-5'-diphosphate
Adenine / N6-(Delta2-Isopentenyl)-adenine
Atrazine / Deethylatrazine
4-Aminobenzoate / Dihydropteroate
tRNA containing 6-isopentenyladenosine / tRNA adenine
ATP / Isopentenyladenosine-5'-triphosphate
Deisopropylatrazine / Deisopropyldeethylatrazine
4-(beta-D-Ribofuranosyl)aniline 5'-phosphate / N-[(7,8-Dihydropterin-6-yl)methyl]-4-(beta-D-ribofuranosyl)aniline 5'-phosphate
AMP / N6-(delta2-Isopentenyl)-adenosine 5'-monophosphate

## Reactions
Dimethylallyl diphosphate + ADP <=> Isopentenyladenosine-5'-diphosphate + Diphosphate (R08052)
N6-(Delta2-Isopentenyl)-adenine + H2O + Acceptor <=> Adenine + 3-Methyl-2-butenal + Reduced acceptor (R05708)
2 Atrazine + Oxygen <=> 2 Deethylatrazine + 2 Acetaldehyde (R05565)
6-(Hydroxymethyl)-7,8-dihydropterin + 4-Aminobenzoate <=> Dihydropteroate + H2O (R03066)
Dimethylallyl diphosphate + tRNA adenine <=> Diphosphate + tRNA containing 6-isopentenyladenosine (R01122)
Dimethylallyl diphosphate + ATP <=> Isopentenyladenosine-5'-triphosphate + Diphosphate (R08051)
6-Hydroxymethyl-7,8-dihydropterin diphosphate + 4-Aminobenzoate <=> Diphosphate + Dihydropteroate (R03067)
2 Deisopropylatrazine + Oxygen <=> 2 Deisopropyldeethylatrazine + 2 Acetaldehyde (R05567)
6-Hydroxymethyl-7,8-dihydropterin diphosphate + 4-(beta-D-Ribofuranosyl)aniline 5'-phosphate <=> N-[(7,8-Dihydropterin-6-yl)methyl]-4-(beta-D-ribofuranosyl)aniline 5'-phosphate + Diphosphate (R10339)
Dimethylallyl diphosphate + AMP <=> Diphosphate + N6-(delta2-Isopentenyl)-adenosine 5'-monophosphate (R04038)

## Pathways
Folate biosynthesis (rn00790)
Atrazine degradation (rn00791)
Zeatin biosynthesis (rn00908)
Metabolic pathways (rn01100)
Biosynthesis of secondary metabolites (rn01110)
Microbial metabolism in diverse environments (rn01120)
Biosynthesis of cofactors (rn01240)

## Orthologs
cytokinin dehydrogenase [EC:1.5.99.12] (K00279)
tRNA dimethylallyltransferase [EC:2.5.1.75] (K00791)
dihydropteroate synthase [EC:2.5.1.15] (K00796)
7,8-dihydropterin-6-yl-methyl-4-(beta-D-ribofuranosyl)aminobenzene 5'-phosphate synthase [EC:2.5.1.105] (K06897)
adenylate dimethylallyltransferase (cytokinin synthase) [EC:2.5.1.27 2.5.1.112] (K10760)
dihydroneopterin aldolase / 2-amino-4-hydroxy-6-hydroxymethyldihydropteridine diphosphokinase / dihydropteroate synthase [EC:4.1.2.25 2.7.6.3 2.5.1.15] (K13939)
2-amino-4-hydroxy-6-hydroxymethyldihydropteridine diphosphokinase / dihydropteroate synthase [EC:2.7.6.3 2.5.1.15] (K13941)
dihydropteroate synthase type 2 [EC:2.5.1.15] (K18824)
dihydropteroate synthase type 3 [EC:2.5.1.15] (K18825)
dihydropteroate synthase type 1 [EC:2.5.1.15] (K18974)
dihydrofolate synthase / dihydropteroate synthase [EC:6.3.2.12 2.5.1.15] (K24102)
